Curated chemical-gene interactions, Comparative Toxicogenomics Database
Organism: Homo sapiens

The compound results in decreased activity of protein:
- F10 (PMID 16084352)

Compound: (2S)-2-(4-(((3S)-1-acetimidoyl-3-pyrrolidinyl)oxy)phenyl)-3-(7-amidino-2-naphtyl)propanoic acid (MeSH C086910)
